MetaCyc pathway: δ-carotene biosynthesis

1 reaction in ModelSEED biochemistry, ordered through shared intermediates.

1. rxn04772 | carotenoid psi-end group lyase (decyclizing) | Lycopene => delta-Carotene | EC 5.5.1.18

Classes: C40 Carotenoid Biosynthesis; Tetraterpenoid Biosynthesis; Carotenoid Biosynthesis; Terpenoid Biosynthesis; Secondary Metabolite Biosynthesis

Contained in: superpathway of carotenoid biosynthesis in plants